Relations of Homo sapiens TMEM35B in Comparative Toxicogenomics Database, through Pathway Commons

TMEM35B is affected by 5-aza-2'-deoxycytidine [PMID 23300844]; Copper [PMID 24690739]; Zinc deficiency [PMID 22171008]; aflatoxin B1 [PMID 27153756]; cadmium atom [PMID 35301059]; cisplatin [PMID 23300844]; disulfiram [PMID 24690739]; sunitinib [PMID 31533062]; trichostatin A [PMID 26272509]; valproic acid [PMID 25979313, 26272509].